SynGO synapse annotation of Gabrb2
GO-CAM causal activity model. Organism: Rattus norvegicus.
Rationale: WC patch-clamp current measurements of beta 2 containing GABAR's expressed in HEK cells. rule: NAS_MFCC-BP rationale: Protein has ligand-gated ion channel receptor activity and is localized in the presynaptic membrane (shown with high-resolution technique). The inference to term ligand-gated ion channel activity involved in regulation of presynaptic membrane potential (GO:0099507) is trivial and non-controversial. Pinf_CC: [P63138] SyNGO ID 1270 (PMID:14686901, EM) [P63138] SyNGO ID 1276 (PMID:15174078, EM). Experimental description: cDNA for GABAR subunits mouse alpha
Gene products: Gabrb2

Annotated activities:
1. ligand-gated monoatomic ion channel activity involved in regulation of presynaptic membrane potential, enabled by Gabrb2 [author statement without traceable support, cell-based assay, over expression analysis, patch-clamp recording: PMID 26592470]